# Pvr
Organism: Mus musculus

Ligands in cell-cell communication lists:
Vtn (Vitronectin): listed by Baccin 2020, Cain 2020, ConnectomeDB2025, Skelly 2018; inferred from the human pair; ecm ligand; curators' verdict: incorrect; PMID 11437656
Cd226 (CD226 antigen): listed by Baccin 2020, ConnectomeDB2025, NicheNet v1; inferred from the human pair; predicted; membrane ligand; curators' verdict: correct; PMID 15607800
Cd96 (T-cell surface protein tactile): listed by Baccin 2020, CellChatDB v2, ConnectomeDB2025; CD96 signalling; cell-cell contact; membrane ligand; curators' verdict: correct; PMID 15034010, 17971293, 29721390
Nectin3 (Nectin-3): listed by Baccin 2020, CellChatDB v2; NECTIN signalling; cell-cell contact; membrane ligand; curators' verdict: correct; PMID 23027581, 17823505
Tigit (T-cell immunoreceptor with Ig and ITIM domains): listed by ConnectomeDB2025, NicheNet v1; predicted; PMID 19011627, 19815499
Cdh1 (Cadherin-1): listed by NicheNet v1; predicted
Shh (Sonic hedgehog protein): listed by CellTalkDB; PMID 11983699